Organism: Homo sapiens
Source: UbiBrowser, known E3 ligase substrates

Substrates (3):
- CHEK1 (checkpoint kinase 1): PMID 33020410
- ATG3 (autophagy related 3): PMID 40739328
- GLI1 (GLI family zinc finger 1): PMID 33895473

E3 family: Other
E3 ubiquitin ligase: HDAC6 (histone deacetylase 6)
